MSH5 (mutS homolog 5 (E. coli))
Signalling relations curated in SPIKE. Organism: Homo sapiens.

Member of: MSH4-MSH5 (complex); MUTS homologs (family)
Upstream: ABL1 regulates (effect not stated) MSH5 by phosphorylation [Colicelli 2010, PMID 20841568] [Yi 2006, PMID 16397227]
Interacts with: MSH4 (IP) [PMID 16189514]